Gut bacteria and their metabolites can reach blood vessels, exert local effects in joints, modify macrophage-mediated inflammation and influence GA pain through breaches in the intestinal barrier
Gut-immunity-joint axis: a new therapeutic target for gouty arthritis. Pei Chen, et al. Front Pharmacol. 2024;15(NA). PMC10920255, F2

Gut bacteria and their metabolites can reach blood vessels, exert local effects in joints, modify macrophage-mediated inflammation and influence GA pain through breaches in the intestinal barrier. (A) LPS activates TLR4 receptors on macrophage membranes and induces IL-1β secretion via the TLR4/NK-κB pathway, causing GA inflammation and pain; (B) SCFAs and LPS affect GA pain by activating or inhibiting the NLRP3 pathway in macrophages, regulating IL-1β release; (C) P2X7R pathway activation following dysbiosis further regulates inflammatory signaling (e.g., the NLRP3 pathway), promoting mature IL-1β secretion and amplifying pain; (D) Complement activation by gut microbes may modulate GA pain by influencing metabolite levels and IL-1β secretion; (E) Gut microbiota may influence the NF-κB pathway by regulating ADPN expression in macrophages, affecting IL-1β maturation and secretion; (F) After MSU enters into macrophages via cytosolic mode, it promotes the conversion of Pro-IL-1β to mature IL-1β through NLRP3/ASC/Caspase-1-mediated inflammatory events.(G) Anti-GA drugs could affect macrophage-mediated GA pain mechanisms by influencing gut microbiota and metabolite concentrations; (H) TCM modulates macrophage immunity and inflammation alleviating GA pain through gut microbes and metabolites; (I) FMT is likely to treat GA pain by affecting BUA levels and inhibiting M1 macrophage polarization via gut microbes; (J) Probiotics reduce GA pain by restoring the intestinal barrier and inhibiting NLRP3 in macrophages, reducing inflammatory factors like IL-1β secretion

Automatic matches of the figure's words to Homo sapiens gene names (unchecked): TLR4, MYD88, NLRP3
